# hormone-sensitive lipase
KEGG ortholog K07188
Symbol: LIPE, HSL
EC: 3.1.1.79

## Pathways
- cAMP signaling pathway (map04024)
- AMPK signaling pathway (map04152)
- Apelin signaling pathway (map04371)
- Thermogenesis (map04714)
- map04900 (map04900)
- Insulin signaling pathway (map04910)
- Regulation of lipolysis in adipocytes (map04923)
- Aldosterone synthesis and secretion (map04925)

## Diseases
- Familial partial lipodystrophy (H00420)

## Functional classification
- Enzymes > 3. Hydrolases > 3.1  Acting on ester bonds > 3.1.1  Carboxylic-ester hydrolases > 3.1.1.79  hormone-sensitive lipase

## Genes in model organisms
- Homo sapiens (human): LIPE
- Mus musculus (house mouse): Lipe
- Drosophila melanogaster (fruit fly): Hsl
- Caenorhabditis elegans (nematode): hosl-1
- Rattus norvegicus (rat): Lipe
- Danio rerio (zebrafish): lipeb, lipea

## Cross-references
- GO: 0033878

## References
- Lampidonis AD et al. The resurgence of Hormone-Sensitive Lipase (HSL) in mammalian lipolysis. Gene 477:1-11 (2011) doi:10.1016/j.gene.2011.01.007
- Holst LS et al. Molecular cloning, genomic organization, and expression of a testicular isoform of hormone-sensitive lipase. Genomics 35:441-7 (1996) PMID:8812477
